SynGO synapse annotation of Cnih2
GO-CAM causal activity model. Organism: Rattus norvegicus.
Rationale: CNIH2 regulates the gating of the postsynaptic AMPA receptors in the hippocampus. "CNIH2 Knockdown Speeds Mossy Cell EPSC Kinetics." Spontaneous EPSCs were recorded from hillar mossy cells transduced with CNIH2- or control shRNA. Knockdown of CNIH2 accelerated the decay kinetics and rise time of the EPSCs (Fig. 2B) compared to control cells without affecting the amplitude or frequency (Fig. 3C). Spontaneous EPSC kinetics measured in aspiny interneurons, which do not express CNIH2, were unaffected by CNIH2-shRNA (Fig. 5). Overexpression of CNIH2 in aspiny was sufficient to produce an EPSC phenotype similar to that observed in mossy cells (Fig. 6). Figure 7. "CNIH2 Knockdown Speeds the Decay of EPSCs in Individual MFB-Mossy Cell Synapses." EPSCs were recorded in mossy cells, transduced with either control or CNIH2-shRNA, in response to APs elicited in MFBs by a patch pipette. Fig. 7B "...knockdown of CNIH2 selectively affected the gating of the postsynaptic AMPARs." The EPSC amplitudes and paired pulse ratios were similar between CNIH2-knockdown and control, uninfected cells. Supplementary Figure S2: Validation of CNIH2-shRNA knockdown efficiency was demonstrated in hippocampal cultures by western blotting and high-resolution mass spectrometry (MS). Knockdown of CNIH2 had no significant effect on CNIH3, TARP g-8 or AMPAR subunits (GluA1-4) protein expression. 20/2/2018 Pim - Background: The effect of CNIH2 on intrinsic channel properties has been demonstrated in heterologous cells in earlier publications. The findings in PMID:24853943 now confirm similar obsevations in vivo.. Experimental description: shRNA: The oligonucleotide targeting rat CNIH2 (50-AGCTGGTGGTCCCGGAATA; sh-CNIH2) and the control oligonucleotide (50-TCGCTTGGGCGAGAGTAAG; shcontrol) that does not target any gene transcript (Alberich-Jorda' et al., 2012)... In Vivo Stereotactic Injection: The distinct lentiviruses were injected into Wistar rats 6-7 days after birth (P6- P7). Electrophysiology: Transverse 300-mm-thick hippocampal slices were cut from brains of 3- to 4-week-old Wistar rats...

Annotated activities:
1. activity of Cnih2 [RNAi, patch-clamp recording: PMID 24853943]
   part of: obsolete regulation of postsynaptic neurotransmitter receptor activity (occurs in glutamatergic synapse (part of hippocampal formation)) [PMID 24853943]

Gene products: Cnih2